EC 1.4.99.5: glycine dehydrogenase (cyanide-forming)

Other names: HCN synthase; hydrogen cyanide synthase
Class: Oxidoreductases (EC 1.-.-.-) > Acting on the CH-NH2 group of donors (EC 1.4.-.-) > With other acceptors (EC 1.4.99.-)
Reaction catalysed:
- glycine + 2 A = hydrogen cyanide + 2 AH2 + CO2
Rhea reactions: glycine + 2 A = hydrogen cyanide + 2 AH2 + CO2 (RHEA:15821)
Comments:
- The enzyme is membrane-bound, and the 2-electron acceptor is a component of the respiratory chain.
- The enzyme can act with various artificial electron acceptors, including phenazine methosulfate.
Cofactors recorded on its proteins: FAD (1)

Swiss-Prot proteins (6 in 2 organisms):
- Pseudomonas aeruginosa (strain ATCC 15692 / DSM 22644 / CIP 104116 / JCM 14847 / LMG 12228 / 1C / PRS 101 / PAO1): hcnA (G3XD67), hcnB (Q9I1S2), hcnC (G3XD12)
- Pseudomonas protegens (strain DSM 19095 / LMG 27888 / CFBP 6595 / CHA0): hcnA (O85226), hcnB (O85227), hcnC (O85228)
